Organism: Mycobacterium bovis (strain BCG / Pasteur 1173P2)

Member: Lipoprotein signal peptidase, gene lspA (BCG_1591), UniProt A1KIW9, EC 3.4.23.36
  Release of signal peptides from bacterial membrane prolipoproteins. Hydrolyzes -Xaa-Yaa-Zaa-|-(S,diacylglyceryl)Cys-, in which Xaa is hydrophobic (preferably Leu), and Yaa (Ala or Ser) and Zaa (Gly or Ala) have small, neutral side chains.
  Location: Cell membrane; Multi-pass membrane protein
  Function: This protein specifically catalyzes the removal of signal peptides from prolipoproteins.
  Evidence for the pathway: by sequence model

Pathway: lipoprotein biosynthesis (signal peptide cleavage) (protein modification) in Mycobacterium bovis (strain BCG / Pasteur 1173P2).
